Thyroxine
Pelophylax nigromaculatus, Comparative Toxicogenomics Database, MeSH D013974

Effects on cell and tissue processes:
- [cyproconazole affects regulation of thyroid hormone generation] which affects the abundance of Thyroxine, in Tissues (PMID 30639745)
